MNXR113104: 15-cis-phytoene:acceptor oxidoreductase (neurosporene-forming)

Reaction: 3 Reduced acceptor + all-trans-neurosporene = 15-cis-phytoene + 3 Acceptor
Not balanced or not checked.
Compounds:
- Reduced acceptor (MNXM1102419; keggC:C00030)
- all-trans-neurosporene (MNXM1370532; chebi:16833), C40H58, charge 0, SMILES CC(C)=CCC/C(C)=C/C=C/C(C)=C/C=C/C(C)=C/C=C/C=C(C)/C=C/C=C(\C)CC/C=C(\C)CCC=C(C)C
- 15-cis-phytoene (MNXM1370262; chebi:27787), C40H64, charge 0, SMILES CC(C)=CCC/C(C)=C/CC/C(C)=C/CC/C(C)=C/C=C\C=C(/C)CC/C=C(\C)CC/C=C(\C)CCC=C(C)C
- Acceptor (MNXM8975; keggC:C00028)
EC numbers: 1.3.99.28 (phytoene desaturase (neurosporene-forming))

The same reaction in each source database:
- KEGG R09691 (15-cis-phytoene:acceptor oxidoreductase (neurosporene-forming)): 15-cis-Phytoene + 3 Acceptor <=> all-trans-Neurosporene + 3 Reduced acceptor
